(2Z,4E,6E)-allofarnesene = (2Z,4E)-alpha-ionylideneethane
Rhea reaction RHEA:85715

Left side:
- (2Z,4E,6E)-allofarnesene: CHEBI:234503; formula C15H24, charge 0; SMILES C/C=C(C)\C=C\C=C(/C)CCC=C(C)C
Right side:
- (2Z,4E)-alpha-ionylideneethane [(2Z,4E)-α-ionylideneethane]: CHEBI:234501; formula C15H24, charge 0; SMILES C/C=C(C)\C=C\[C@H]1C(C)=CCCC1(C)C
Reaction SMILES (left to right): C/C=C(C)\C=C\C=C(/C)CCC=C(C)C>>C/C=C(C)\C=C\[C@H]1C(C)=CCCC1(C)C
Status: approved, chemically balanced.
Comment: RHEA:85715 part of RHEA:85707

Enzymes curated in Swiss-Prot (5 proteins, 5 organisms):
- Botrytis cinerea (Noble rot fungus) (Botryotinia fuckeliana): aba3, Alpha-ionylideneethane synthase aba3 (Q14RS2; physiological direction left-to-right; experimental; PMID:30226766)
- Botrytis cinerea (strain B05.10) (Noble rot fungus) (Botryotinia fuckeliana): aba3, Alpha-ionylideneethane synthase aba3 (A0A384JQC9; physiological direction left-to-right; experimental; PMID:30226766, PMID:39747870)
- Rutstroemia sp. (strain NJR-2017a WRK4): ABA3, Alpha-ionylideneethane synthase ABA3 (P0DY63; physiological direction left-to-right; experimental; PMID:39747870)
- Leptosphaeria maculans (strain JN3 / isolate v23.1.3 / race Av1-4-5-6-7-8) (Blackleg fungus) (Phoma lingam): abl3, Alpha-ionylideneethane synthase abl3 (E5A7E2; physiological direction left-to-right; curator inference; PMID:31034868)
- Pyricularia oryzae (strain Y34) (Rice blast fungus) (Magnaporthe oryzae): ABA3, Alpha-ionylideneethane synthase ABA3 (L7IKV1; physiological direction left-to-right; curator inference; PMID:28469630)

Literature: PMID:30226766, PMID:39747870
